A scenario is the conversion of a defined substrate into a defined product. Each reaction list is pooled over the scenarios named above it and their alternative paths, so a single conversion may use only some of its reactions.

Scenario: CO2 to Methane
  Methanofuran + 5-Formyl-H4MPT => H+ + Formylmethanofuran + H4MPT (EC 2.3.1.101)
  H2O + Formylmethanofuran + A <=> CO2 + Methanofuran + AH2 (EC 1.2.99.5)
  H2O + 5,10-Methenyltetrahydromethanopterin <=> H+ + 5-Formyl-H4MPT (EC 3.5.4.27)
  CoM + 5-Methyl-H4MPT => H4MPT + Methyl CoM (EC 2.1.1.86)
  Methyl CoM + HTP <=> Methane + CoM-S-S-CoB (EC 2.8.4.1)
  CoM-S-S-CoB + Dihydromethanophenazine <=> CoM + HTP + Methanophenazine (EC 1.8.98.1)
  H+ + Coenzyme F420 + 5,10-Methylenetetrahydromethanopterin <=> Reduced coenzyme F420 + 5,10-Methenyltetrahydromethanopterin (EC 1.12.98.2, 1.5.98.1, 1.5.99.9)
  Reduced coenzyme F420 + 5,10-Methylenetetrahydromethanopterin <=> Coenzyme F420 + 5-Methyl-H4MPT (EC 1.5.98.2, 1.5.99.11)

These steps belong to the SEED subsystem Methanogenesis.